Targeting the PI3K/Akt signaling pathway in pancreatic B‐cells to enhance their survival and function: An emerging therapeutic strategy for type 1 diabetes
Targeting the PI3K/Akt signaling pathway in pancreatic β‐cells to enhance their survival and function: An emerging therapeutic strategy for type 1 diabetes. Inah Camaya, et al. J Diabetes. 2022 Apr;14(4):247-260. PMC9060113, F2

The pathogenesis of type 1 (T1D) and type 2 diabetes (T2D) both ultimately lead to the decline of β‐cell mass and function. Modulation of PI3K/Akt signalling can act as a therapeutic strategy to counteract β‐cell loss. In T1D, autoreactive lymphocytes and pro‐inflammatory cytokines (such as IL1β, TNF and IFNγ) drive β‐cell destruction. In T2D, β‐cells undergo compensatory expansion and increased insulin secretion in response to hyperlipidaemia and insulin resistance in the tissues, thus causing β‐cell exhaustion and death. In both conditions, there is a decrease in β‐cell mass and insulin secretion. This decline can be counteracted by activation of the PI3K/Akt pathway, which has been shown to promote β‐cell proliferation, survival and metabolism. Created with Biorender.com

Text mining of the figure suggests these Homo sapiens genes: TNF, IL1B, IFNG
